# lldR regulon

Organism: Escherichia coli K-12 MG1655
Source: CoryneRegNet 7

Repressed targets (3):
Operon starting at b3603
  - lldP (b3603), lactate/glycolate:H(+) symporter LldP: site AAGAATTGGCCCTACCAATTCTT, experimental (RegulonDB); site CACAATTGGCAGTGCCACTTTTA, experimental (RegulonDB)
  - lldR (b3604), DNA-binding transcriptional dual regulator LldR: experimental (RegulonDB)
  - lldD (b3605), L-lactate dehydrogenase: experimental (RegulonDB)

Regulator gene: b3604, DNA-binding transcriptional dual regulator LldR
